CTP biosynthesis via salvage pathway in Lactococcus lactis subsp. lactis (strain IL1403) (Streptococcus lactis)

Class: Pyrimidine metabolism

Sub-pathway: CTP from cytidine
Step 1 of 3: Uridine kinase, gene udk (LL1660), UniProt Q9CF21, EC 2.7.1.48
  uridine + ATP = UMP + ADP + H(+) [RHEA:16825]
  cytidine + ATP = CMP + ADP + H(+) [RHEA:24674]
  Location: Cytoplasm
  Evidence for the pathway: by sequence model
